2-(4-morpholinyl)-8-phenyl-4H-1-benzopyran-4-one
Chlorocebus aethiops, Comparative Toxicogenomics Database, MeSH C085911

Effects on cell and tissue processes:
- 2-(4-morpholinyl)-8-phenyl-4H-1-benzopyran-4-one inhibits the reaction [fumonisin B1 results in increased cell death], in Kidney, Cell Line (PMID 25925693)
